Interleukin-16 receptor-ligand complex
Organism: Homo sapiens
Complex Portal accession: CPX-10161

Chemoattractant cytokine-receptor complex. Processing of precursor IL16 by CASP3 (P42574) cleavage is required to produce bioactive IL16 capable of chemoattractant functions. IL16 activity is dependent on the cell surface expression of CD4, the target signal transducing receptor for IL16.

Properties: The immunoglobulin-like domain, D4 of CD4 binds IL16 with relatively high affinity to mediate IL16's proinflammatory effects.

Gene Ontology: positive regulation of inflammatory response (GO:0050729); leukocyte chemotaxis (GO:0030595); extracellular space (GO:0005615); signaling receptor activity (GO:0038023); interleukin-16 receptor activity (GO:0042012)

Components:
1. CD4 (T-cell surface glycoprotein CD4, UniProt P01730)
2. IL16 processed chain (Pro-interleukin-16, UniProt Q14005-PRO_0000015412)

Reactome: R-HSA-449069
Evidence: biological system reconstruction evidence based on inference from background scientific knowledge used in manual assertion (ECO:0005547)
References: PMID 10809960, PMID 9422780, PMID 9699630, PMID 27231345